KLK signalling
Organism: Homo sapiens
Source: CellChatDB v2

Ligand -> receptor pairs (+ joins subunits):
1. KLK6 -> F2R (secreted signaling; PMID 35102281)
2. KLK6 -> F2RL1 (secreted signaling; PMID 35102281)
3. KLK5 -> F2RL1 (secreted signaling; PMID 35102281, 33543017)
4. KLK4 -> F2R (secreted signaling; PMID 35102281)
5. KLK1 -> F2R (secreted signaling; PMID 35102281, 33543017)
6. KLK2 -> F2R (secreted signaling; PMID 35102281)
7. KLK14 -> F2R (secreted signaling; PMID 35102281)
8. KLK4 -> F2RL1 (secreted signaling; PMID 35102281)
9. KLK2 -> F2RL1 (secreted signaling; PMID 35102281)
10. KLK14 -> F2RL1 (secreted signaling; PMID 35102281)
11. KLK7 -> F2RL1 (secreted signaling; PMID 33543017)
12. KLK8 -> F2R (secreted signaling; PMID 34552064)

Ligand-side genes: KLK1 (Kallikrein-1); KLK14 (Kallikrein-14); KLK2 (Kallikrein-2); KLK4 (Kallikrein-4); KLK5 (Kallikrein-5); KLK6 (Kallikrein-6); KLK7 (Kallikrein-7); KLK8 (Kallikrein-8)
Receptor genes: F2R (Proteinase-activated receptor 1); F2RL1 (Proteinase-activated receptor 2)